Reaction: NADP+ + D-Galactose <-> H+ + NADPH + D-Galactono-1,5-lactone (SABIO-RK)

Canis familiaris: trans-1,2-dihydrobenzene-1,2-diol dehydrogenase (EC 1.3.1.20), DHDH (Q9TV68). Source: Identity of dimeric dihydrodiol dehydrogenase as NADP(+)-dependent D-xylose dehydrogenase in pig liver (PMID 11306093).
  - D-Galactose + NADP+ => H+ + NADPH + D-Galactono-1,5-lactone; tissue liver; rate law Sequential ordered Bi Bi; pH 7.5, 25 °C; Km(D-Galactose) 0.095 M, concentration(NADP+) 0.00025 M, Vmax 6.333e-05 mol s^-1 g^-1
Macaca fuscata: trans-1,2-dihydrobenzene-1,2-diol dehydrogenase (EC 1.3.1.20), DHDH (Q7JK39). Source: Identity of dimeric dihydrodiol dehydrogenase as NADP(+)-dependent D-xylose dehydrogenase in pig liver (PMID 11306093).
  - D-Galactose + NADP+ => NADPH + D-Galactono-1,5-lactone + H+; tissue kidney; rate law Sequential ordered Bi Bi; pH 7.5, 25 °C; Vmax 4.5e-05 mol s^-1 g^-1, concentration(NADP+) 0.00025 M, Km(D-Galactose) 0.137 M
Oncorhynchus mykiss: glucose 1-dehydrogenase (EC 1.1.1.47). Source: Glucose (hexose 6-phosphate) dehydrogenase in liver of rainbow trout (PMID 4397856).
  - D-Galactose + NADP+ => D-Galactono-1,5-lactone + NADPH; tissue liver; pH 10, 25 °C; specific enz. activity 1.25e-07 katal l^-1, concentration(NADP+) 0.001 M, Km(D-Galactose) 4 M
  - D-Galactose + NADP+ => D-Galactono-1,5-lactone + NADPH; tissue liver; pH 7.5, 25 °C; specific enz. activity 1.25e-07 katal l^-1, concentration(NADP+) 0.001 M, Km(D-Galactose) 10 M
Oryctolagus cuniculus: trans-1,2-dihydrobenzene-1,2-diol dehydrogenase (EC 1.3.1.20), DHDH (Q9TV70). Source: Identity of dimeric dihydrodiol dehydrogenase as NADP(+)-dependent D-xylose dehydrogenase in pig liver (PMID 11306093).
  - NADP+ + D-Galactose => D-Galactono-1,5-lactone + H+ + NADPH; tissue lens; rate law Sequential ordered Bi Bi; pH 7.5, 25 °C; Km(D-Galactose) 0.17 M, concentration(NADP+) 0.00025 M, Vmax 2.667e-05 mol s^-1 g^-1
Sulfolobus solfataricus: glucose 1-dehydrogenase (EC 1.1.1.47), gdh (O93715). Source: Glucose dehydrogenase from the thermoacidophilic archaebacterium Sulfolobus solfataricus (PMID 3827812).
  - NADP+ + D-Galactose => D-Galactono-1,5-lactone + NADPH; rate law Michaelis-Menten; pH 8, 70 °C; Vmax 0.000825 mol s^-1 g^-1, Km(D-Galactose) 0.022 M, concentration(NADP+) 0.0004 M, concentration(D-Galactose) 0 to 0.05 M
  - NADP+ + D-Galactose => D-Galactono-1,5-lactone + NADPH; rate law Michaelis-Menten; pH 8, 70 °C; concentration(D-Galactose) 0.05 M, concentration(NADP+) 0 to 0.0004 M, Vmax 0.000825 mol s^-1 g^-1, Km(NADP+) 3e-05 M
Sus scrofa: D-xylose 1-dehydrogenase (NADP+) (EC 1.1.1.179), DHDH (Q9TV69). Source: NADP(+)-dependent D-xylose dehydrogenase from pig liver. Purification and properties (PMID 2327952).
  - D-Galactose + NADP+ => NADPH + D-Galactono-1,5-lactone + H+; tissue liver; pH 7.5, 30 °C; concentration(NADP+) 0.0005 M, Km(D-Galactose) 0.14 M, Vmax 2.5e-05 mol s^-1 g^-1, kcat/Km(D-Galactose) 86 M^-1 s^-1, concentration(D-Galactose) 0.1 M, kcat 12 s^-1
Sus scrofa: trans-1,2-dihydrobenzene-1,2-diol dehydrogenase (EC 1.3.1.20), DHDH (Q9TV69). Source: Identity of dimeric dihydrodiol dehydrogenase as NADP(+)-dependent D-xylose dehydrogenase in pig liver (PMID 11306093).
  - NADP+ + D-Galactose => H+ + D-Galactono-1,5-lactone + NADPH; tissue liver; rate law Sequential ordered Bi Bi; pH 7.5, 25 °C; Km(D-Galactose) 0.035 M, concentration(NADP+) 0.00025 M, Vmax 2.167e-05 mol s^-1 g^-1